Organism: Mus musculus

Ligands in cell-cell communication lists:
Sdk2 (Protein sidekick-2): listed by NicheNet v1; predicted

Receptor: Dlg3
Protein name: MAGUK scaffold protein DLG3